rhaS regulon
Escherichia coli str. K-12 substr. MG1655, Abasy Atlas

Regulator gene: b3905, DNA-binding transcriptional activator RhaS

Activated targets (6):
- rhaT (b3907), rhamnose / lyxose:H+ symporter: strong evidence
- rhaS (b3905), RhaS: strong evidence
- rhaR (b3906), RhaR transcriptional activator: strong evidence
- rhaD (b3902), rhamnulose-1-phosphate aldolase monomer: strong evidence
- rhaA (b3903), L-rhamnose isomerase: strong evidence
- rhaB (b3904), L-rhamnulose kinase: strong evidence
